Pathway: UMP biosynthesis via de novo pathway
Organism: Clostridium kluyveri (strain ATCC 8527 / DSM 555 / NBRC 12016 / NCIMB 10680 / K1)

Class: Pyrimidine metabolism

Sub-pathway: (S)-dihydroorotate from bicarbonate
Step 2 of 3: Aspartate carbamoyltransferase catalytic subunit, gene pyrB (CKL_3361), UniProt A5N2L8, EC 2.1.3.2
  carbamoyl phosphate + L-aspartate = N-carbamoyl-L-aspartate + phosphate + H(+) [RHEA:20013]
  Evidence for the pathway: by sequence model

Sub-pathway: UMP from orotate
Step 2 of 2: Orotidine 5'-phosphate decarboxylase, gene pyrF (CKL_3358), UniProt A5N2L5, EC 4.1.1.23
  orotidine 5'-phosphate + H(+) = UMP + CO2 [RHEA:11596]
  Evidence for the pathway: by sequence model
